Reaction: (5Z,8Z,11Z,14Z)-eicosatetraenoate (MNXM1107770) + H(+) (MNXM1) + O2 (MNXM735438) = 9(S)-HPETE (MNXM164400)
Mass and charge balanced.
Compounds:
- (5Z,8Z,11Z,14Z)-eicosatetraenoate (MNXM1107770; chebi:32395), C20H31O2, charge -1, SMILES CCCCC/C=C\C/C=C\C/C=C\C/C=C\CCCC(=O)[O-]
- H(+) (MNXM1; mnx:PROTON), H, charge 1, SMILES [H+]
- O2 (MNXM735438; chebi:15379), O2, charge 0, SMILES O=O
- 9(S)-HPETE (MNXM164400; chebi:34497), C20H32O4, charge 0, SMILES CCCCC/C=C\C/C=C\C[C@@H](/C=C/C=C\CCCC(=O)O)OO

The same reaction in each source database:
- KEGG: Arachidonate + Oxygen <=> 9(S)-HPETE
- ModelSEED: O2 + Arachidonate = 9(S)-HPETE

Names: arachidonate:oxygen 9-oxidoreductase; Arachidonate:oxygen 9-oxidoreductase; R07049
EC numbers: 1.13.11.-
Source identifiers: KEGG R07049, ModelSEED rxn04855
MetaNetX MNXR110759
